Organism: Haemophilus influenzae (strain PittGG)

Sub-pathway: lipid IV(A) from (3R)-3-hydroxytetradecanoyl-[acyl-carrier-protein] and UDP-N-acetyl-alpha-D-glucosamine
Step 2 of 6: UDP-3-O-acyl-N-acetylglucosamine deacetylase, gene lpxC (CGSHiGG_09380), UniProt A5UIR8, EC 3.5.1.108
  a UDP-3-O-[(3R)-3-hydroxyacyl]-N-acetyl-alpha-D-glucosamine + H2O = a UDP-3-O-[(3R)-3-hydroxyacyl]-alpha-D-glucosamine + acetate [RHEA:67816]
  Cofactors: Zn(2+)
  Evidence for the pathway: by sequence model
Step 4 of 6: UDP-2,3-diacylglucosamine hydrolase, gene lpxH (CGSHiGG_07140), UniProt A5UHN7, EC 3.6.1.54
  UDP-2-N,3-O-bis[(3R)-3-hydroxytetradecanoyl]-alpha-D-glucosamine + H2O = 2-N,3-O-bis[(3R)-3-hydroxytetradecanoyl]-alpha-D-glucosaminyl 1-phosphate + UMP + 2 H(+) [RHEA:25213]
  Cofactors: Mn(2+)
  Location: Cell inner membrane; Peripheral membrane protein; Cytoplasmic side
  Function: Hydrolyzes the pyrophosphate bond of UDP-2,3-diacylglucosamine to yield 2,3-diacylglucosamine 1-phosphate (lipid X) and UMP by catalyzing the attack of water at the alpha-P atom. Involved in the biosynthesis of lipid A, a phosphorylated glycolipid that anchors the lipopolysaccharide to the outer membrane of the cell.
  Evidence for the pathway: by sequence model

Pathway: lipid IV(A) biosynthesis (glycolipid biosynthesis) in Haemophilus influenzae (strain PittGG).
